MOCOS deficiency in molybdenum cofactor biosynthesis
KEGG network element N00891, Homo sapiens
Type: Variant

[Definition]
GTP -- MOCS1 -> cPMP -- MOCS2 >> GPHN -> Moco -- MOCOS*

[Steps]
1) GTP is converted or moved to cPMP (Precursor Z) by MOCS1.
2) cPMP is converted or moved to Moco (Molybdoenzyme molybdenum cofactor) by MOCS2, then GPHN.
3) The mutant MOCOS* fails to act on Moco.

[Variants]
* 55034v1 (MOCOS*)  MOCOS deficiency

[Metabolites]
* GTP (C00044)
* Precursor Z (C18239)
* Molybdoenzyme molybdenum cofactor (C18237)

[Genes]
* MOCS1; molybdenum cofactor synthesis 1 (GeneID 4337)
* MOCS2; molybdenum cofactor synthesis 2 (GeneID 4338)
* GPHN; gephyrin (GeneID 10243)
* MOCOS; molybdenum cofactor sulfurase (GeneID 55034)

[Network maps]
* Molybdenum cofactor biosynthesis (nt06025)

[Diseases]
* Xanthinuria (H00192)

[References]
* Ichida K et al. Mutation of human molybdenum cofactor sulfurase gene is responsible for classical xanthinuria type II. Biochem Biophys Res Commun 282:1194-200 (2001) doi:10.1006/bbrc.2001.4719
